Hgfac
Organism: Mus musculus
Protein name: Hepatocyte growth factor activator serine protease

Receptors in cell-cell communication lists:
- Lrp1 (Prolow-density lipoprotein receptor-related protein 1): listed by ConnectomeDB2025; inferred from the human pair; PMID 36028175